Crinine (cpd08943) in ModelSEED biochemistry

formula C16H18NO3, charge 1, mass 271.0; SMILES O[C@H]1C=C[C@@]23CC[NH+](Cc4cc5c(cc42)OCO5)[C@@H]3C1; InChIKey RPAORVSEYNOMBR-IUIKQTSFSA-O

KEGG C12162; MetaCyc CPD-19439

Formed in:
- 4'-O-Methylnorbelladine <=> 2 H+ + Crinine (rxn12085)
- O2 + Reduced flavin + (10bS, 4aR)-normaritidine <=> 2 H2O + H+ + Crinine + Flavin (rxn40965)